OR5D13 (olfactory receptor, family 5, subfamily D, member 13)
Signalling relations curated in SPIKE. Organism: Homo sapiens.

- Member of: Olfactory receptors-F5 (family)